MNXR154617: Efflux of AM1c9-cyclosporine into hepatic vein

Reaction: AM1c9 (cyclosporine) [side 1] = AM1c9 (cyclosporine) [side 2]
Mass and charge balanced. Transport between compartments.
Compounds:
- AM1c9 (cyclosporine) (MNXM744610; biggM:am1c9cs), C62H111N11O14, charge 0, SMILES CCC1NC(=O)C(C2OC(CCO)CC2C)N(C)C(=O)C(C(C)C)N(C)C(=O)C(CC(C)C)N(C)C(=O)C(CC(C)CO)N(C)C(=O)C(C)NC(=O)C(C)NC(=O)C(CC(C)C)N(C)C(=O)C(C(C)C)NC(=O)C(CC(C)C)N(C)C(=O)CN(C)C1=O

The same reaction in each source database:
- BiGG AM1C9CSitr: AM1c9 (cyclosporine) [cytosol] = AM1c9 (cyclosporine) [endoplasmic reticulum]
- BiGG AM1C9CStev (Efflux of AM1c9-cyclosporine into hepatic vein): AM1c9 (cyclosporine) [extracellular] = AM1c9 (cyclosporine) [cytosol]
- BiGG EX_am1c9cs_e (Exchange reaction for AM1c9-cyclosporine in hepatic vein): AM1c9 (cyclosporine) [model boundary] = AM1c9 (cyclosporine) [extracellular]
